LPS core biosynthesis in Shigella flexneri

Class: Bacterial outer membrane biogenesis

Member: Phosphoheptose isomerase, gene gmhA (SF0272), UniProt P63227, EC 5.3.1.28
  2 D-sedoheptulose 7-phosphate = D-glycero-alpha-D-manno-heptose 7-phosphate + D-glycero-beta-D-manno-heptose 7-phosphate [RHEA:27489]
  Cofactors: Zn(2+)
  Location: Cytoplasm
  Function: Catalyzes the isomerization of sedoheptulose 7-phosphate in D-glycero-D-manno-heptose 7-phosphate.
Member: D-glycero-beta-D-manno-heptose-1,7-bisphosphate 7-phosphatase, gene gmhB (SF0191), UniProt P63230, EC 3.1.3.82
  D-glycero-beta-D-manno-heptose 1,7-bisphosphate + H2O = D-glycero-beta-D-manno-heptose 1-phosphate + phosphate [RHEA:28518]
  Cofactors: Mg(2+), Zn(2+)
  Location: Cytoplasm
  Function: Converts the D-glycero-beta-D-manno-heptose 1,7-bisphosphate intermediate into D-glycero-beta-D-manno-heptose 1-phosphate by removing the phosphate group at the C-7 position.
Member: ADP-L-glycero-D-manno-heptose-6-epimerase, gene hldD (SF3659), UniProt Q83PP2, EC 5.1.3.20
  ADP-D-glycero-beta-D-manno-heptose = ADP-L-glycero-beta-D-manno-heptose [RHEA:17577]
  Cofactors: NADP(+)
Member: Bifunctional protein HldE, gene hldE (SF3093), UniProt Q7UBI8, EC 2.7.1.167, 2.7.7.70
  D-glycero-beta-D-manno-heptose 7-phosphate + ATP = D-glycero-beta-D-manno-heptose 1,7-bisphosphate + ADP + H(+) [RHEA:27473]
  D-glycero-beta-D-manno-heptose 1-phosphate + ATP + H(+) = ADP-D-glycero-beta-D-manno-heptose + diphosphate [RHEA:27465]
  Function: Catalyzes the phosphorylation of D-glycero-D-manno-heptose 7-phosphate at the C-1 position to selectively form D-glycero-beta-D-manno-heptose-1,7-bisphosphate.
  Function: Catalyzes the ADP transfer from ATP to D-glycero-beta-D-manno-heptose 1-phosphate, yielding ADP-D-glycero-beta-D-manno-heptose.
